Reaction: Phosphatidylcholine(18:1(9Z)/20:5(5Z,8Z,11Z,14Z,17Z)) + 2 NADH + 2 Ferricytochrome b5 + O2 = Phosphatidylcholine(18:2(9Z,12Z)/20:5(5Z,8Z,11Z,14Z,17Z)) + 2 Ferrocytochrome b5 + 2 NAD(+) + 2 H2O
Not balanced or not checked.
Compounds:
- Phosphatidylcholine(18:1(9Z)/20:5(5Z,8Z,11Z,14Z,17Z)) (MNXM1093773; biggM:pc1819Z205n3)
- NADH (MNXM10; chebi:57945), C21H27N7O14P2, charge -2, SMILES NC(=O)C1=CN([C@@H]2O[C@H](COP(=O)([O-])OP(=O)([O-])OC[C@H]3O[C@@H](N4C=NC5=C4N=CN=C5N)[C@H](O)[C@@H]3O)[C@@H](O)[C@H]2O)C=CC1
- Ferricytochrome b5 (MNXM726596; biggM:ficytb5)
- O2 (MNXM735438; chebi:15379), O2, charge 0, SMILES O=O
- Phosphatidylcholine(18:2(9Z,12Z)/20:5(5Z,8Z,11Z,14Z,17Z)) (MNXM1093789; biggM:pc182n6205n3)
- Ferrocytochrome b5 (MNXM726614; biggM:focytb5)
- NAD(+) (MNXM8; chebi:57540), C21H26N7O14P2, charge -1, SMILES NC(=O)C1=CC=C[N+]([C@@H]2O[C@H](COP(=O)([O-])OP(=O)([O-])OC[C@H]3O[C@@H](N4C=NC5=C4N=CN=C5N)[C@H](O)[C@@H]3O)[C@@H](O)[C@H]2O)=C1
- H2O (WATER; mnx:WATER), H2O, charge 0, SMILES [H]O[H]

The same reaction in each source database:
- BiGG: 2 H2O H2O + 2 Nicotinamide adenine dinucleotide + 2 Ferrocytochrome b5 + Phosphatidylcholine(18:2(9Z,12Z)/20:5(5Z,8Z,11Z,14Z,17Z)) = 2 Nicotinamide adenine dinucleotide - reduced + O2 O2 + 2 Ferricytochrome b5 + Phosphatidylcholine(18:1(9Z)/20:5(5Z,8Z,11Z,14Z,17Z))

Names: Omega-6 desaturase (18:2(9Z,12Z)/20:5(5Z,8Z,11Z,14Z,17Z)) (PC sn-1)

Source identifiers: BiGG PCD12DS_LNA_EPA_sn1_c
MetaNetX MNXR160317
